4-O-acetyl-N-acetylmannosamine (cpd35667) in ModelSEED biochemistry

formula C10H17NO7, charge 0, mass 263.247; SMILES CC(=O)N[C@H]1[C@@H](O)[C@H](OC(C)=O)[C@@H](CO)O[C@@H]1O; InChIKey IUMAERNNNSJETG-ZOZBQHSOSA-N

MetaCyc CPD-16880

Formed in:
- H2O + 4-O-acetyl-UDP-N-acetylglucosamine => UDP + H+ + 4-O-acetyl-N-acetylmannosamine (rxn46780)
Consumed in:
- H2O + Phosphoenolpyruvate + 4-O-acetyl-N-acetylmannosamine => Phosphate + N-Acetyl-7-O-acetylneuraminate (rxn42292)